Relations of Homo sapiens CENPM in Comparative Toxicogenomics Database, through Pathway Commons

CENPM is affected by 17beta-estradiol [PMID 19167446, 32145629]; 2-methylcholine [PMID 21179406]; Arsenic [PMID 25304211, 32525701]; Copper [PMID 20971185]; N-Nitrosopyrrolidine [PMID 32234424]; Resveratrol [PMID 19167446]; Zinc deficiency [PMID 22171008]; acrylamide [PMID 32763439]; aflatoxin B1 [PMID 20106945]; all-trans-retinoic acid [PMID 33167477]; atrazine [PMID 22378314]; benzo[a]pyrene [PMID 20064835, 22228805, 32234424, 32417428]; bisphenol A [PMID 25181051, 29275510]; cadmium atom [PMID 24376830]; calcitriol [PMID 21592394]; cisplatin [PMID 27594783]; cobalt dichloride [PMID 19320972]; copper(II) sulfate [PMID 19549813]; coumestrol [PMID 19167446]; cyclosporin A [PMID 20106945, 25562108]; diallyl trisulfide [PMID 34995734]; dioxygen [PMID 26516004]; doxorubicin [PMID 30031762]; ethanol [PMID 29432896]; methyl methanesulfonate [PMID 23649840].
CENPM is affected by palbociclib [PMID 22869556]; perfluorooctanoic acid [PMID 36326898]; phenobarbital [PMID 19159669, 23091169]; sodium arsenite [PMID 29301061]; sunitinib [PMID 31533062]; tert-butyl hydroperoxide [PMID 15336504]; testosterone [PMID 21592394, 33359661]; urethane [PMID 28818685]; valproic acid [PMID 29154799]; zoledronic acid [PMID 24714768].